MSX1 and ERK signaling pathway
A novel mutation of MSX1 in oligodontia inhibits odontogenesis of dental pulp stem cells via the ERK pathway. Tianyi Xin, et al. Stem Cell Res Ther. 2018;9:221. PMC6106924, F6

Schematic showing that MSX1 mutation inhibits the odontogenic function of human dental pulp stem cells (DPSCs) via the ERK signaling pathway, thus leading to the oligodontia phenotype in patients. a Normal dentition. b Oligodontia

Candidate Homo sapiens genes, from OCR of the figure and alias matching: MAPK3, MAPK1, EIF2AK3, MSX1
